Increased Pro-inflammatory mediators leads to Leukocyte recruitment/activation
Key event relationship 1777, AOP-Wiki
Upstream event: Increased Pro-inflammatory mediators
Downstream event: Leukocyte recruitment/activation

Taxa (evidence): human, mouse
Life stages: All life stages
Sex: Unspecific

Part of:
- Endocytic lysosomal uptake leading to liver fibrosis (AOP 144)
- Increased DNA damage leading to increased risk of breast cancer (AOP 293)
- Increased reactive oxygen and nitrogen species (RONS) leading to increased risk of breast cancer (AOP 294)

Description:
Circulating blood leukocytes are required to migrate to sites of injury and infection with the aim to eliminate the primary inflammatory trigger and contribute to tissue repair. In this process are involved selectins (expressed both on leukocytes and endothelium) and integrins (expressed on leukocytes) (von Andrian et al., 1991), with the essential role of the vascular endothelium.
Fast activation of the endothelium with inflammatory stimuli such as histamine and PAF (type I) or slow activation with tumor necrosis factor (TNF) or cytokine interleukin-1 β (IL-1β) (type II), makes the surface of endothelium adhesive (Bevilacqua and Gimbrone, 1987; Pober and Sessa, 2007). This transformation is mediated by a transcriptionally regulated program involving the nuclear factor NF-kB dependent pathway triggered by pro-inflammatory cytokines or bacterial endotoxins (reviewed by Collins et al., 1995).
Integrins mediate attachment between cells or to basement membrane. The β2 integrin family is exclusively expressed on leukocytes and is essential for leukocyte arrest on the endothelium and for migration across the endothelium (Ley et al., 2007). In unstimulated leukocytes integrins are usually in a conformation with low binding affinity, until they receive signals from other receptors, such as chemokine receptors (G-protein-coupled receptors), when they change their conformation and display high affinity for ligands (Luo et al., 2007). Chemokines activate β1 or β2 integrins on monocytes, neutrophils, and lymphocytes and as such serve as chemoattractant for these cells during inflammation (Huber et al., 1991; Tanaka et al., 1993; Gunn et al., 1998).
The chemokines are a family of structurally related cytokines that can act as pro-inflammatory agents (Baggiolini et al., 1994; Vaddi et al., 1997). They have the ability to attract leukocyte subsets to specific sites. They recruit neutrophils, monocytes, natural killer cells (NK) and natural killer T (NKT) cells, all of which express inflammatory chemokine receptors and immature dendritic cells (DCs) that provide the link between innate and adaptive immunity (Oo et al., 2010). After antigen-specific activation of lymphocytes by activated DCs, inflammatory chemokines then attract antigen-specific effector T cells to the inflammatory site (Heydtmann and Adams, 2002).
During diapedesis, leukocytes migrate across the endothelium and basement membrane to enter tissue (Ley et al., 2007; Yadav et al., 2003). Once in tissue, the leukocyte follows chemokine gradients to sites of inflammation, using chemokine-mediated changes in the actin cytoskeleton to propel migration. For example, it was demonstrated that chemokines CXCL9, CXCL10 and CXCL11 are important not only in adhesion, but also in transmigration of effectors T lymphocytes through hepatic endothelium (Curbishley et al., 2005; Eksteen et al., 2004). Intracellular actin reorganization is a prerequisite for cell movement, and it has been shown that chemokines such as SDF-1 induce and increase intracellular filamentous actin in lymphocytes (Bleul et al., 1996).
There is essential role of interleukins, but also other factors such as tumor necrosis factor (TNF), interferon (IFN) in leukocyte recruitment and production of chemokines.
Normally, IL-1β binds to IL-1R1 receptor on the surface of target cells. Following ligand binding the adaptor molecule, myeloid differentiation factor-88 (MyD88), interacts with IL-1R1 via its toll interleukin receptor (TIR) domain (O'Neill, 2008). Signal transduction leads to activation of both mitogen-activated protein kinases (MAPKs) and the transcription factor NF-kB, and resulting in pro-inflammatory cytokine expression. For example, chemokine RANTES production requires the transcription factor NF-kB and the activation of mitogen-activated protein kinases (MAPKs) (Genin et al., 2000; Miyamoto et al., 2000; Kujime et al., 2000, Maruoka et al., 2000; Yang et al., 2000).
TNF-α cleavage produces an intracellular domain that translocates to the nucleus and induces pro-inflammatory cytokine signalling, particularly the expression of IL-12 (Friedman et al., 2006). IL-18 induces natural killer and natural killer T cells to produce IFN-γ (Okamura et al., 1998), but it requires IL-12 to induce IFN-γ production by Th1 cells (Nakanishi et al., 2001). There is an essential role of IFN-I in promoting the chronic recruitment of Ly6Chi monocytes. IFN-I production is elicited via a toll like receptor-7 (TLR-7) and MyD88-dependent pathway (Lee et al., 2008).
While CXC-chemokines, e.g. IL-8, act mostly on neutrophils (Springer, 1995), members of the CC-chemokines, e.g. RANTES and macrophage inflammatory protein have been shown to exert function on monocytes, eosinophils and lymphocytes (Baggiolini et al., 1994; Carr et al., 1994). This depends on the receptors that are expressed on leukocytes. Th1 express preferentially CCR5 and CXCR3, while Th2 cells have CCR3, CCR4 and CCR8 on their surface (Syrbe et al., 1999). Monocytes and macrophages express CCR5 and other receptors for RANTES (Weber et al., 2000).
RANTES chemokine is produced by many cells in the extravascular compartment, including fibroblasts, epithelial cells, and tissue-infiltrating lymphocytes and monocytes (MacEwan, 2002; Hehlgans and Männel, 2002; Black et al., 1997). It acts as a potent chemoattractant for monocytes, memory T cells, eosinophils, and basophils (Schall et al., 1988, 1990; Baggiolini and Dahinden, 1994). Elevated levels of RANTES transcripts are detected within hours of exposure to pro-inflammatory stimuli, including IL-1β, TNF-α, IFN-γ, viruses and LPS (Barnes et al., 1996).

Biological plausibility:
There is much evidence that application of chemokines attract leukocytes to specific site in different species (Beck et al., 1997; Lee et al., 2000; Fahy et al., 2001; Nikiforou et al., 2016).

Empirical evidence:
It was shown that a number of chemokines destabilize the rolling of lymphocytes on L-selectin ligands, suggesting that chemokines are capable of regulating the rolling process (Grabovsky et al., 2002).
Jorgensen and colleagues showed that exposure of mice to FliCind strain S. Typhimurium triggered a significant neutrophil influx in the spleen of wild-type mice, but not Il1b−/−Il18−/− mice (Jorgensen et al., 2016).
The expression of chemokines CCL2, CCL7, and CCL12 was reduced dramatically in MyD88-/- mice (Lee et al., 2009).
Miyamoto and colleagues showed that exposure of cells to IL-1β, TNF-α, and IFN-γ resulted in the induction of RANTES mRNA and protein (Ortiz et al., 1996; Miyamoto et al., 2000). The levels of RANTES production by the fibroblasts in the presence of IL-1β or TNF-α were significantly elevated compared with those in the absence of these factors (Yamada et al., 2001).
In the mouse, IFN-γ administration induces high levels of IP-10 expression in liver and kidneys, with lower levels in spleen (Narumi et al., 1992).
CAPE inhibitor of NF-kB blocked partially IL-1β induced expression of chemokines MIP-1a and MIP-1b (Guo et al., 2003).
CCR2 and CCR5 receptors on the CD8 T cells are enriched in the inflamed human liver, and CCR1 is important in the regulation of hepatic inflammation in murine models (Shields et al., 1999; Boisvert et al., 2003).
Intradermal injection of RANTES induces a potent T-lymphocyte and eosinophils recruitment (Fahy et al., 2001; Beck et al., 1997). Intradermal administration of MIP-1a resulted in accumulation of monocytes, lymphocytes, eosinophils and recruitment of neutrophils (Lee et al., 2000).
Direct IL-1α exposure to the gut resulted in increased numbers of CD3+ cells in the fetal sheep ileum when compared with control animals on the first day after the exposure. The number of white blood cells, monocytes, and neutrophils was increased in cord blood after 6 days of IL-1α exposure to the lung and chorioamnion/skin. The number of lymphocytes on the day 6 was increased for the lung. Compared with controls, gut mRNA levels of TNF-α and IL-1 was significantly increased at 6 days after IL-1α exposure to the GI tract (Nikiforou et al., 2016).
IL-1 β induced up-regulation of CXCR4 in certain cancer cells, but in order to do so necessary is that these cells have IL-1R1. Presence of IL-1R antagonist significantly inhibited the up-regulation of CXCR4 induced by IL-1β at both mRNA and protein level (Sun et al., 2015).
SDF-1 is an efficacious chemoattractant and showed a similar dose response for murine lymphocytes and human monocytes, but was not active on human or murine neutrophils. SDF-1 is a highly effective transendothelial chemoattractant (Bleul et al., 1996).

Uncertainties and inconsistencies:
Lloyd and colleagues found that several chemokines can stimulate the adherence of peripheral blood lymphocytes to ICAM-1 coated slides (Loyd et al., 1996). However, by using a parallel plate flow chamber, other study failed to observe such an effect (Carr et al., 1996).

Taxonomic applicability:
Human (Bleul et al., 1996; Miyamoto et al., 2000; Yamada et al., 2001; Sun et al., 2015)
Sheep (Nikiforou et al., 2016)
Mouse (Narumi et al., 1992; Fahy et al., 2001; Lee et al., 2009)

References:
Baggiolini M, Dahinden CA. CC chemokines in allergic inflammation. Immunol. Today (1994) 15:127–133.
Baggiolini M, Dewald B, Moser B. Interleukin-8 and related chemotactic cytokines-CXC and CC chemokines. Adv. Immunol. (1994) 55:97-179.
Barnes DA, Huston M, Holmes R, Benveniste EN, Yong VW, Scholz P, Perez HD. Induction of RANTES expression by astrocytes and astrocytoma cell lines. J. Neuroimmunol. (1996) 71: 207–214.
Beck LA, Dalke S, Leiferman KM, Bickel CA, Hamilton R, Rosen H, Bochner BS, Schleimer RP. Cutaneous injection of RANTES causes eosinophil recruitment: comparison of nonallergic and allergic human subjects. J Immunol. (1997) 159:2962–2972.
Bevilacqua MP, Gimbrone MA Jr. Inducible endothelial functions in inflammation and coagulation. Semin Thromb Hemost. (1987) 13:425–433.
Black RA, Rauch CT, Kozlosky CJ, Peschon JJ, Slack JL, Wolfson MF, Castner BJ, Stocking KL, Reddy P, Srinivasan S, Nelson N, Boiani N, Schooley KA, Gerhart M, Davis R, Fitzner, Johnson RS, Paxton RJ, March CJ, Cerretti DP. A metalloproteinase disintegrin that releases tumour-necrosis factor-alpha from cells. Nature (1997) 385: 729-733.
Bleul CC, Fuhlbrigge RC, Casasnovas JM, Aiuti A, Springer TA. A highly efficacious lymphocyte chemoattractant, stromal cell-derived factor 1 (SDF-1). J Exp Med. (1996) 184(3): 1101–1109.
Boisvert J, Kunkel EJ, Campbell JJ, Keeffe EB, Butcher EC, Greenberg HB. Liver-infiltrating lymphocytes in end-stage hepatitis C virus: subsets, activation status, and chemokine receptor phenotypes. J Hepatol (2003) 38: 67–75.
Carr MW, Alon R, Springer TA. The C-C chemokine MCP-1 differentially modulates the avidity of beta 1 and beta 2 integrins on T lymphocytes. Immunity (1996) 4: 179–187.
Carr MW, Roth S, Luther E, Rose SS, Springer TA. Monocyte chemoattractant protein-1 is a major T lymphocyte chemoattractant. Pro& Natl. Acad. Sci. USA. (1994) 91:3652-3656.
Collins T, Read MA, Neish AS, Whitley MZ, Thanos D, Maniatis T. Transcriptional regulation of endothelial cell adhesion molecules: NF-kappa B and cytokine-inducible enhancers. FASEB J. (1995) 9:899–909.
Curbishley SM, Eksteen B, Gladue RP, Lalor P, Adams DH. CXCR3 activation promotes lymphocyte transendothelial migration across human hepatic endothelium under fluid flow. Am J Pathol (2005) 167: 887–899.
Eksteen B, Grant AJ, Miles A, Curbishley SM, Lalor PF, Hübscher SG, Briskin M, Salmon M, Adams DH. Hepatic endothelial CCL25 mediates the recruitment of CCR9+ gut-homing lymphocytes to the liver in primary sclerosing cholangitis. J Exp Med (2004) 200: 1511–1517.
Fahy O, Porte H, Sénéchal S, Vorng H, McEuen AR, Buckley MG, Walls AF, Wallaert B, Tonnel AB, Tsicopoulos A. Chemokine-induced cutaneous inflammatory cell infiltration in a model of Hu-PBMC-SCID mice grafted with human skin. Am J Pathol. (2001) 158(3):1053-63.
Friedmann E, Hauben E, Maylandt K, Schleeger S, Vreugde S, Lichtenthaler SF, Kuhn PH, Stauffer D, Rovelli G, Martoglio B. SPPL2a and SPPL2b promote intramembrane proteolysis of TNFα in activated dendritic cells to trigger IL-12 production. Nat. Cell Biol. (2006) 8: 843-848.
Genin P, Algarte M, Roof P, Lin R, Hiscott J. Regulation of RANTES chemokine gene expression requires cooperatively between NF-kB and IFN-regulatory factor transcription factors. J. Immunol. (2000) 164:5352.
Grabovsky V, Dwir O, Alon R. Endothelial chemokines destabilize L-selectin-mediated lymphocyte rolling without inducing selectin shedding. J Biol Chem. (2002) 277(23): 20640–20650
Gunn MD, Tangemann K, Tam C, Cyster JG, Rosen SD, Williams LT. A chemokine expressed in lymphoid high endothelial venules promotes the adhesion and chemotaxis of naive T lymphocytes. Proceedings of the National Academy of Sciences of the United States of America. (1998) 95(1):258-263.
Guo CJ, Douglas SD, Lai JP, Pleasure DE, Li Y, Williams M, Bannerman P, Song L, Ho WZ. Interleukin-1beta stimulates macrophage inflammatory protein-1alpha and -1beta expression in human neuronal cells (NT2-N). J Neurochem. (2003) 84(5):997-1005.
Hehlgans T, Männel DN. The TNF–TNF receptor system. Biol. Chem. (2002) 383: 1581-1585.
Heydtmann M, Adams DH. Understanding selective trafficking of lymphocyte subsets. Gut (2002) 50: 150–152.
Huber A, Kunkel S, Todd RD, Weiss S. Regulation of transendothelial neutrophil migration by endogenous interleukin-8. Science(1991) 254: 99–102.
Jorgensen I, Lopez JP, Laufer SA, Miao EA. IL-1β, IL-18, and eicosanoids promote neutrophil recruitment to pore-induced intracellular traps following pyroptosis. Eur J Immunol. (2016) 46(12): 2761–2766.
Kujime K, Hashimoto S, Gon Y, Shimizu K, Horie T. p38 mitogenactivated protein kinase and c-jun-NH2-terminal kinase regulate RANTES production by influenza virus-infected human bronchial epithelial cells. J. Immunol. (2000) 164:3222.
Lee SC, Brummet ME, Shahabuddin S, Woodworth TG, Georas SN, Leiferman KM, Gilman SC, Stellato C, Gladue RP, Schleimer RP, Beck LA. Cutaneous injection of human subjects with macrophage inflammatory protein-1 alpha induces significant recruitment of neutrophils and monocytes. J Immunol. (2000) 164: 3392-3401.
Lee PY, Weinstein JS, Nacionales DC, Scumpia PO, Li Y, Butfiloski E, van Rooijen N, Moldawer L, Satoh M, Reeves WH: A novel type I IFN-producing cell subset in murine lupus. J Immunol (2008) 180:5101–5108
Lee PY, Li Y, Kumagai Y, Xu Y, Weinstein JS, Kellner ES, Nacionales DC, Butfiloski EJ, van Rooijen N, Akira S, Sobel ES, Satoh M, Reeves WH. Type I Interferon Modulates Monocyte Recruitment and Maturation in Chronic Inflammation. Am J Pathol. (2009) 175(5): 2023–2033.
Ley K, Laudanna C, Cybulsky MI, Nourshargh S. Getting to the site of inflammation: the leukocyte adhesion cascade updated. Nat Rev Immunol. (2007) 7:678–689.
Lloyd A, Oppenheim J, Kelvin D, Taub D. Chemokines regulate T cell adherence to recombinant adhesion molecules and extracellular matrix proteins. J. Immunol. (1996) 156, 932–938.
Luo BH, Carman CV, Springer TA. Structural basis of integrin regulation and signaling. Annu Rev Immunol. (2007) 25:619–647.
MacEwan DJ. TNF receptor subtype signalling: differences and cellular consequences Cell. Signal. (2002) 14:477-492.
Maruoka S, Hashimoto S, Gon Y, Takeshita I, Horie T. PAFinduced RANTES production by human airway smooth muscle cells requires both p38 MAP kinase and Erk. Am. J. Respir. Crit. Care. Med. (2000) 161:922.
Mellado M, Rodriguez-Frade JM, Mañes S, Martinez AC. Chemokine signaling and functional responses: the role of receptor dimerization and TK pathway activation. Annu Rev Immunol (2001) 19: 397–421.
Miyamoto NG, Medburry PS, Hesselgesser J, Boehlk S, Nelson PJ, Krensky AM, Perez HD. Interleukin-1b induction of the chemokine RANTES promoter in the human astrocytoma line CH235 requires both constitutive and inducible transcription factors. J. Neuroimmunol. (2000) 105:78.
Nakanishi K, Yoshimoto T, Tsutsui H, Okamura H. Interleukin-18 regulates both Th1 and Th2 responses. Annu. Rev. Immunol. (2001) 19: 423–474.
Narumi S, Wyner L, Stoler MH, Tannenbaum CS, Hamilton TA. Tissue-specific expression of murine IP-10 mRNA following systemic treatment with interferon g. J Leukoc Biol. (1992) 52:27.
Nikiforou M, Kemp MW, van Gorp RH, Saito M, Newnham JP, Reynaert NL, Janssen LEW, Jobe AH, Kallapur SG, Kramer BW, Wolfs TG. Selective IL-1α exposure to the fetal gut, lung, and chorioamnion/skin causes intestinal inflammatory and developmental changes in fetal sheep. Lab Invest. (2016) 96(1): 69–80.
Okamura H, Kashiwamura S, Tsutsui, H, Yoshimoto T, Nakanishi K. Regulation of interferon-gamma production by IL-12 and IL-18. Curr. Opin. Immunol. (1998) 10: 259–264.
O'Neill LA. The interleukin-1 receptor/Toll-like receptor superfamily: 10 years of progress Immunol. Rev. (2008) 226: 10-18.
Oo YH, Adams DH. The role of chemokines in the recruitment of lymphocytes to the liver. J Autoimmun. (2010) 34(1): 45–54.
Ortiz BD, Krensky AM, Nelson PJ. Kinetics of transcription factors regulating the RANTES chemokine gene reveal a developmental switch in nuclear events during T-lymphocyte maturation. Mol. Cell. Biol. (1996) 16:202.
Pober JS, Sessa WC. Evolving functions of endothelial cells in inflammation. Nat Rev Immunol. (2007) 7(10): 803–815.
Schall TJ, Jongstra J, Dyer BJ, Jorgenson J, Clayberger C, Davis MM, Krensky AM. A human T cell-specific molecule is a member of a new gene family. J. Immunol.(1988) 141: 1018–1025.
Schall TJ, Bacon K, Toy KJ, Goeddel DV. Selective attraction of monocytes and T lymphocytes of the memory phenotype by cytokine RANTES. Nature (1990) 347: 669–671.
Shields PL, Morland CM, Salmon M, Qin S, Hubscher SG, Adams DH. Chemokine and chemokine receptor interactions provide a mechanism for selective T cell recruitment to specific liver compartments within hepatitis C-infected liver. J Immunol (1999) 163: 6236–6243.
Springer TA. Traffic signals on endothelium for lymphocyte recirculation and leukocyte emigration. Annu. Rev. Physiol. (1995) 57:827-872.
Sun Y, Zhu D, Wang G, Wang D, Zhou H, Liu X, Jiang M, Liao L, Zhou Z, Hu J. Pro-Inflammatory Cytokine IL-1β Up-Regulates CXC Chemokine Receptor 4 via Notch and ERK Signaling Pathways in Tongue Squamous Cell Carcinoma. PLoS One. (2015) 10(7):e0132677.
Syrbe U, Siveke J, Hamann A. Th1/Th2 subsets: distinct differences in homing and chemokine receptor expression? Springer Semin Immunopathol. (1999) 21: 263-285.
Tanaka Y, Adams DH, Hubscher S, Hirano H, Siebenlist U, Shaw S. T-cell adhesion induced by proteoglycan-immobilized cytokine MIP-1 beta. Nature (1993) 361: 79–82.
Vaddi K, Newton RC. Regulation of monocyte integrin expression by beta-family chemokines. J. Immunol. (1994) 153: 4721–4732.
von Andrian UH, Chambers JD, McEvoy LM, Bargatze RF, Arfors KE, Butcher EC. Two-step model of leukocyte-endothelial cell interaction in inflammation: distinct roles for LECAM-1 and the leukocyte beta 2 integrins in vivo. Proc Natl Acad Sci U S A. (1991) 88:7538–7542.
Weber C, Belge KU, von Hundelshausen P, Draude G, Steppich B, Mack M, Frankenberger M, Weber KS, Ziegler-Heitbrock HW. Differential chemokine receptor expression and function in human monocyte subpopulations. J Leukoc Biol. (2000) 67: 699-704.
Yadav R, Larbi KY, Young RE, Nourshargh S. Migration of leukocytes through the vessel wall and beyond. Thromb Haemost (2003) 90: 598–606.
Yamada T, Fujieda S, Yanagi S, Yamamura H, Inatome R, Yamamoto H, Igawa H, Saito H. IL-1 induced chemokine production through the association of Syk with TNF receptor-associated factor-6 in nasal fibroblast lines. J Immunol. (2001) 167(1):283-8.
Yang CM, Luo SF, Wang CC, Chiu CT, Chien CS, Lin CC, Hsiao LD. Tumor necrosis factor-a- and interleukin-1b-stimulated cell proliferation through activation of mitogen-activated protein kinase in canine tracheal smooth muscle cells. Br. J. Pharmacol. (2000) 130:891.